Tripelennamine H1-Antihistamine Action (SMP0057587, PW058512)

Organism: Homo sapiens
Category: Metabolite Pathway / Drug Action

Summary:
Tripelennamine is a first-generation ethylenediamine H1-antihistamine. H1-antihistamines interfere with the agonist action of histamine at the H1 receptor and are administered to attenuate inflammatory process in order to treat conditions such as allergic rhinitis, allergic conjunctivitis, and urticaria. Reducing the activity of the NF-κB immune response transcription factor through the phospholipase C and the phosphatidylinositol (PIP2) signalling pathways also decreases antigen presentation and the expression of pro-inflammatory cytokines, cell adhesion molecules, and chemotactic factors. Furthermore, lowering calcium ion concentration leads to increased mast cell stability which reduces further histamine release. First-generation antihistamines readily cross the blood-brain barrier and cause sedation and other adverse central nervous system (CNS) effects (e.g. nervousness and insomnia). Second-generation antihistamines are more selective for H1-receptors of the peripheral nervous system (PNS) and do not cross the blood-brain barrier. Consequently, these newer drugs elicit fewer adverse drug reactions.

Reactions:
1. Transport: Calcium [Endoplasmic Reticulum] => Calcium [Cytoplasm]; transporter: Inositol 1,4,5-trisphosphate receptor type 1 (ITPR1)
2. Histamine H1 receptor (Homo sapiens)_Gαq (Homo sapiens)_Guanosine diphosphate_Gβγ (Homo sapiens) (HRH1, GNAQ, GNB1, GNG2) => Histamine_Histamine H1 receptor (Homo sapiens) (HRH1) + Guanosine triphosphate_Gαq (Homo sapiens) (GNAQ) + Gβγ (GNB1, GNG2); in Cell Membrane
3. Water + phosphatidylinositol 4,5-bisphosphate => 1,2-diacyl-sn-glycerol + Inositol 1,4,5-trisphosphate; catalyst: 1-phosphatidylinositol 4,5-bisphosphate phosphodiesterase beta-1 (PLCB1); in Cell Membrane

Regulation:
[Guanosine triphosphate:Gαq] activates (+) Phospholipase C, beta 1
Histamine activates (+) [Histamine H1 receptor:Gαq:Guanosine diphosphate:Gβγ]
1,2-Diacyl-sn-glycerol activates (+) protein kinase C beta
Inositol 1,4,5-trisphosphate activates (+) Inositol 1,4,5-trisphosphate receptor type 1 (ITPR1)
protein kinase C beta activates (+) Nuclear factor NF-kappa-B p105 subunit (NFKB1)
Calcium activates (+) protein kinase C beta
Tripelennamine inhibits (-) [Histamine:Histamine H1 receptor]

Linked pathways:
Mast Cells Release Histamine via Histamine

Proteins:
Gβ (GNB1, P62873); Protein kinase C beta type (PRKCB, P05771); Inositol 1,4,5-trisphosphate receptor type 1 (ITPR1, Q14643); Guanine nucleotide-binding protein G(q) subunit alpha (GNAQ, P50148); 1-phosphatidylinositol 4,5-bisphosphate phosphodiesterase beta-1 (PLCB1, Q9NQ66); Gγ (GNG2, P59768); Nuclear factor NF-kappa-B p105 subunit (NFKB1, P19838); Histamine H1 receptor (HRH1, P35367)

Metabolites:
1,2-diacyl-sn-glycerol; Calcium; Guanosine diphosphate; Guanosine triphosphate; Histamine; Inositol 1,4,5-trisphosphate; Tripelennamine; Water; phosphatidylinositol 4,5-bisphosphate

References:
PMID 22035879, PMID 7913608, PMID 2174351, PMID 11118617, PMID 10760467, PMID 9628581, PMID 27108799, PMID 3095147, PMID 16710414, PMID 10833460, PMID 17974005